Synpo (MGI:MGI:1099446)
GO-CAM causal activity model. Organism: Mus musculus.

Annotated activities:
- Synpo has actin binding [direct assay: PMID 9314539]
Other statements:
- Synpo (located in actin cytoskeleton) [direct assay: PMID 9314539]
- Synpo (located in cell periphery (part of podocyte)) [direct assay: PMID 25071083]
- Synpo (located in dendrite) [sequence orthology: PMID 9314539]
- Synpo (located in not axon) [sequence orthology: PMID 9314539]